Target: ADH7
Organism: Homo sapiens
Identifier: P40394
Protein name: All-trans-retinol dehydrogenase [NAD(+)] ADH7

Regulation collected from pathway and interaction resources:
AR (Androgen receptor) regulates transcription of ADH7 [HTRIdb; PMID 20610535]
Binding partners, no direction known: ADH7 [HINT, HPRD; PMID 10631979, 9228021]

Intercellular roles and location: intracellular